Organism: Pantoea vagans (strain C9-1) (Pantoea agglomerans (strain C9-1))

Sub-pathway: 5-phospho-alpha-D-ribose 1-diphosphate from D-ribose 5-phosphate (route II)
Step 3 of 3: Ribose 1,5-bisphosphate phosphokinase PhnN, gene phnN (Pvag_1844), UniProt E1SHE4, EC 2.7.4.23
  alpha-D-ribose 1,5-bisphosphate + ATP = 5-phospho-alpha-D-ribose 1-diphosphate + ADP [RHEA:20109]
  Evidence for the pathway: by sequence model

Pathway: 5-phospho-alpha-D-ribose 1-diphosphate biosynthesis (metabolic intermediate biosynthesis) in Pantoea vagans (strain C9-1) (Pantoea agglomerans (strain C9-1)).
